cGMP-dependent protein kinase 1 (gene PRKG1, UniProt Q13976, HMDBP01121, locus 10q11.2); also called cGK 1, cGK1, cGKI, cGMP-dependent protein kinase I

Organism: Homo sapiens
Type: enzyme
EC: 2.7.11.12
General function: Involved in protein serine/threonine kinase activity
Specific function: Phosphorylates PPP1R12A
Domains: cNMP_binding (PF00027), Pkinase (PF00069)

Associated metabolites:
Adenosine triphosphate; ADP

Gene Ontology:
Function: cyclic nucleotide-dependent protein kinase activity; protein serine/threonine kinase activity; protein kinase activity; cgmp-dependent protein kinase activity; purine nucleoside binding; binding; catalytic activity; transferase activity; transferase activity, transferring phosphorus-containing groups; kinase activity; nucleoside binding; adenyl nucleotide binding; adenyl ribonucleotide binding; atp binding
Process: phosphorus metabolic process; phosphorylation; metabolic process; cellular metabolic process; phosphate metabolic process; protein amino acid phosphorylation

References:
PMID 15489334, PMID 19369195, PMID 15164054, PMID 17344846, PMID 2792381, PMID 9192852, PMID 8613202, PMID 10567269, PMID 15194681, PMID 16990611, PMID 17904578, PMID 18782776, PMID 16131665